Candidate Homo sapiens genes, from OCR of the figure and alias matching: PTPN5, GPRASP1, WFIKKN2, FSTL3, ACVR2B, TGFBR1, ACVR1B, SMAD2, SMAD1, SMAD4, SMAD5, SMAD6, SMAD7, SMAD9, SMAD3

Caption: Blocking the myostatin pathway. Myostatin (M) activation requires stepwise proteolytic cleavages of the precursor protein. After the signal peptide (SP) is removed, a second cleavage event leaves two fragments: an N-terminal propeptide domain of ≈28 kD and C-terminal domain of 12.5 kD destined to become the active myostatin protein. Parallel fragments of the myostatin C-terminal are linked through a disulfide bond, referred to as the myostatin C-terminal dimer that remains noncovalently complexed to the N-terminal propeptide. This noncovalent complex circulates in the blood maintaining the myostatin C-terminal dimer in a latent, inactive state. A third cleavage at amino acid 76 affects the ability of the propeptide to bind the active C terminal domain. Myostatin can be found in the serum or locally in an inactive state when bound to follistatin (FS), follistatin-related gene (FLRG), and growth and differentiation factor-associated serum protein-1 (GASP-1). These peptides block the activation of the myostatin pathway. If the pathway is not inhibited, the active myostatin dimer binds to the activin receptor type IIB (ActRIIB), which then recruits and activates by transphosphorylation the type I receptor (ALK4 or ALK5). Smad2 and Smad3 are subsequently activated and form aggregates with Smad4 and then are translocated to the nucleus, activating target gene transcription.
Paper: INHIBITION OF MYOSTATIN WITH EMPHASIS ON FOLLISTATIN AS A THERAPY FOR MUSCLE DISEASE. LOUISE R. RODINO-KLAPAC, et al. Muscle Nerve. ;39(3):283-296. PMC2717722, F2
Pathway figure: Blocking the myostatin pathway
